Organism: Bacteroides thetaiotaomicron VPI-5482
Source: RegPrecise 3
Regulator type: Transcription factor
Regulation mode: activator
Size: 17 genes in 3 operons
Method: comparative genomics reconstruction; positions are relative to the first gene's start codon

Regulated operons:
Operon BT0266-BT0265-BT0264
  Site: TGGTCTATTTTTA-(8)-TGAATGATTTTTA at -238 (score 10.4)
  BT0266: Putative cellobiosidase/xylanase
  BT0265: Predicted endo-1,4-beta-galactase
  BT0264: Predicted endo-1,4-beta-galactase
Operon BT0262-BT0262
  Site: TTATTTATTACTG-(8)-TGAATGATTATAG at -121 (score 9.3)
  BT0262: Putative hydrolase
  BT0262 (BT0263): Putative hydrolase
Operon susC_Aga-1-susD_Aga-1-BT0270-BT0271-susC_Aga-2-susD_Aga-2-BT0274-BT0275-BT0276-BT0277-BT0278-BT0279
  Site: TGGTCCAATTTTG-(8)-TGAATGATTAGAG at -127 (score 10.7)
  susC_Aga-1 (BT0268): TonB-dependent outer membrane transporter of arabinogalactan oligomers
  susD_Aga-1 (BT0269): Outer membrane polysaccharide binding protein for arabinogalactan oligomers
  BT0270: Hypothetical protein, presumably involved in arabinogalactan utilization
  BT0271: Hypothetical protein, presumably involved in arabinogalactan utilization
  susC_Aga-2 (BT0272): TonB-dependent outer membrane transporter of arabinogalactan oligomers
  susD_Aga-2 (BT0273): Outer membrane polysaccharide binding protein for arabinogalactan oligomers
  BT0274: Putative hydrolase
  BT0275: Putative phosphatase
  BT0276: Putative hydrolase
  BT0277: Putative chitobiase
  BT0278: Phosphatase-like protein
  BT0279: Isomerase-like protein

Regulon: HTCS_Aga-1 regulon
Biological process: Arabinogalactan utilization
Effector: Arabinogalactan oligosaccharides
Regulator family: [Other]
Regulator locus tag: BT0267
Regulog: HTCS_Aga-1 - Bacteroidaceae
